Bifunctional enzyme IspD/IspF (gene ISPDF, UniProt Q6G3Z8, HMDBP12221)

Organism: Bartonella henselae str. Houston-1
EC: 2.7.7.60, 4.6.1.12
Specific function: Bifunctional enzyme that catalyzes the formation of 4-diphosphocytidyl-2-C-methyl-D-erythritol from CTP and 2-C-methyl-D-erythritol 4-phosphate (MEP) (IspD), and catalyzes the conversion of 4-diphosphocytidyl-2-C-methyl-D-erythritol 2-phosphate (CDP-ME2P) to 2-C-methyl-D-erythritol 2,4-cyclodiphosphate (ME-CPP) with a corresponding release of cytidine 5-monophosphate (CMP) (IspF).
Domains: IspD (PF01128), YgbB (PF02542)

Associated metabolites:
2-C-Methyl-D-erythritol

Pathways:
Biosynthesis of secondary metabolites (map01110); isopentenyl diphosphate biosynthesis via DXP pathway; Terpenoid backbone biosynthesis (map00900)

Gene Ontology:
Biological process: terpenoid biosynthetic process; isopentenyl diphosphate biosynthetic process, methylerythritol 4-phosphate pathway
Molecular function: metal ion binding; 2-C-methyl-D-erythritol 4-phosphate cytidylyltransferase activity; 2-C-methyl-D-erythritol 2,4-cyclodiphosphate synthase activity

References:
PMID 15210978